HSPB3 in Charcot-Marie-Tooth disease
Homo sapiens pathway, WikiPathways WP5524
Classified as: disease pathway; Charcot-Marie-Tooth disease

Role of HSPB3 in Charcot Marie Tooth disease (CMT)

How the pathway is wired:
- MYOD (MYOD1) [nucleus] stimulates HSPB3 [nucleus] (PMID 10625651)
- MYOD (MYOD1) [nucleus] stimulates NOTCH3 [nucleus] (PMID 23055528)
- MYOD (MYOD1) [nucleus] stimulates MEF2C [nucleus] (PMID 14550531, 11714687)
- HSPB3 [nucleus] stimulates LMNA [nucleus] (PMID 33958580)
- HSPB3 [nucleus] inhibits (LBR, LMNB1) (PMID 33958580)
- HSPB3 [nucleus] stimulates (ACTA1, DES, MYOG) (PMID 33958580)
- HSPB3 [nucleus] stimulates NOTCH3 [nucleus] (PMID 33958580)
- HSPB3 [nucleus] binds HSPB2:HSPB3 complex (MKBP/HSPB2 and HSPB3 form oligomeric complex Important: Neither HSPB2 nor HSPB3 are induced by heat shock; PMID 10625651)
- LMNA [nucleus] stimulates Chromatin Remodelling (PMID 33958580, 23374351)
- Chromatin Remodelling stimulates Myoblast differentiation via increased muscle gene expression (PMID 23374351)
- NOTCH3 [nucleus] inhibits MEF2C [nucleus] (PMID 23055528)
- MEF2C [nucleus] stimulates (hsa-miR-206 (MIR206), hsa-miR-1 (MIR1-1)) (PMID 23055528)
- (hsa-miR-206 (MIR206), hsa-miR-1 (MIR1-1)) inhibits NOTCH3 [nucleus] (PMID 23055528)
- LBR [nucleus] binds CBX5 [nucleus] (PMID 9169472)
- LBR [nucleus] leads to LBR [nucleus] (stimulated by HSPB3 [nucleus]; PMID 33958580)
- LBR [nucleus] binds LMNB1 [nucleus] (PMID 8157662)
- CBX5 [nucleus] binds (HP1BP3, H2AZ (H2AZ1)) (PMID 15546624, 20042602)
- HSPB2 stimulates DMPK (MKBP enhances DMPK kinase activity and protects it from heat-induced inactivation; PMID 9490724)

Members (17): HSPB2, ACTA1, CBX5, DMPK, HP1BP3, LMNA, MIR206, NOTCH3, H2AZ1, MYOD1, HSPB3, LBR, LMNB1, DES, MIR1-1, MEF2C, MYOG

Diagram labels: Nucleus; Facilitates dissociation from nuclear envelope; Enabling differentiation
Notes on components:
- CBX5: aka HP1 (heterochromatin protein 1)
References:
- Dodou E et al. (2003) mef2c is activated directly by myogenic basic helix-loop-helix proteins during skeletal muscle development in vivo. Mech Dev. PMID 14550531
- Ye Q et al. (1994) Primary structure analysis and lamin B and DNA binding of human LBR, an integral protein of the nuclear envelope inner membrane. J Biol Chem. PMID 8157662
- Gagan J et al. (2012) Notch3 and Mef2c proteins are mutually antagonistic via Mkp1 protein and miR-1/206 microRNAs in differentiating myoblasts. J Biol Chem. PMID 23055528
- Wang DZ et al. (2001) The Mef2c gene is a direct transcriptional target of myogenic bHLH and MEF2 proteins during skeletal muscle development. Development. PMID 11714687
- Fan JY et al. (2004) H2A.Z alters the nucleosome surface to promote HP1alpha-mediated chromatin fiber folding. Mol Cell. PMID 15546624
- Hayashihara K et al. (2010) The middle region of an HP1-binding protein, HP1-BP74, associates with linker DNA at the entry/exit site of nucleosomal DNA. J Biol Chem. PMID 20042602
- Tiago T et al. (2021) Small heat-shock protein HSPB3 promotes myogenesis by regulating the lamin B receptor. Cell Death Dis. PMID 33958580
- Ye Q et al. (1997) Domain-specific interactions of human HP1-type chromodomain proteins and inner nuclear membrane protein LBR. J Biol Chem. PMID 9169472
- Solovei I et al. (2013) LBR and lamin A/C sequentially tether peripheral heterochromatin and inversely regulate differentiation. Cell. PMID 23374351
- Suzuki A et al. (1998) MKBP, a novel member of the small heat shock protein family, binds and activates the myotonic dystrophy protein kinase. J Cell Biol. PMID 9490724
- Sugiyama Y et al. (2000) Muscle develops a specific form of small heat shock protein complex composed of MKBP/HSPB2 and HSPB3 during myogenic differentiation. J Biol Chem. PMID 10625651